Pathway figure: Metabolic pathway of methylmalonic acidemia
Paper: Successful perioperative management of living-donor liver transplantation for a patient with severe methylmalonic acidemia: a case report. Akiko Hirotsu, et al. JA Clin Rep. 2018 Dec;4:83. PMC6967269, F1
Possible Homo sapiens genes, matched automatically to the figure's text: MCM2, MCM5, MCM6, MCM7, MCM3, MCM4, MCM8, MCMDC2, MCM9, CADM1

Caption: Metabolic pathway of methylmalonic acidemia. Methylmalonic acid (MMA) accumulates systemically because of intracellular methylmalonyl-CoA mutase (MCM) or vitamin B12, the coenzyme of MCM
